EC 2.7.7.51: adenylylsulfate--ammonia adenylyltransferase

Reaction catalysed:
- adenosine 5'-phosphosulfate + NH4(+) = adenosine 5'-phosphoramidate + sulfate + 2 H(+)
Class: Transferases (EC 2.-.-.-) > Transferring phosphorus-containing groups (EC 2.7.-.-) > Nucleotidyltransferases (EC 2.7.7.-)
Rhea reactions: adenosine 5'-phosphosulfate + NH4(+) = adenosine 5'-phosphoramidate + sulfate + 2 H(+) (RHEA:19197)

Swiss-Prot proteins (5 in 5 organisms):
- Arabidopsis thaliana (Mouse-ear cress): FHIT (F4KEV7)
- Bos taurus (Bovine): FHIT (Q1KZG4)
- Homo sapiens (Human): FHIT (P49789)
- Mus musculus (Mouse): Fhit (O89106)
- Rattus norvegicus (Rat): Fhit (Q9JIX3)
